quinalphos
Oncorhynchus mykiss, Comparative Toxicogenomics Database, MeSH C009145

Quinalphos results in decreased activity of protein:
- CYP1A1 (PMID 15734586)
